MNXR169273: reaction in the MetaNetX namespace

Reaction: (13S)-hydroperoxy-(9Z,11E)-octadecadienoate (MNXM1104179) = 13-oxo-(9Z,11E)-octadecadienoate (MNXM726010) + H2O (WATER)
Mass and charge balanced.
Compounds:
- (13S)-hydroperoxy-(9Z,11E)-octadecadienoate (MNXM1104179; chebi:57466), C18H31O4, charge -1, SMILES CCCCC[C@@H](/C=C/C=C\CCCCCCCC(=O)[O-])OO
- 13-oxo-(9Z,11E)-octadecadienoate (MNXM726010; chebi:90781), C18H29O3, charge -1, SMILES CCCCCC(=O)/C=C/C=C\CCCCCCCC(=O)[O-]
- H2O (WATER; mnx:WATER), H2O, charge 0, SMILES [H]O[H]

The same reaction in each source database:
- Rhea 48716: (13S)-hydroperoxy-(9Z,11E)-octadecadienoate = 13-oxo-(9Z,11E)-octadecadienoate + H2O
